NPM1: pathway-derived functional interactions
Reactome functional interaction network. Organism: Homo sapiens.

- NPM1 acts on [activation] MAPK8, MAPK9, MDM2, TYK2.
- NPM1 inhibits (-) [inhibition] RB1.
- NPM1 inhibits (-) and is acted on by [activation, inhibition] ILF3, PRKRA.
- NPM1 is acted on by [activation, same complex, shared input] EIF2AK2.
- NPM1 is acted on by [activation] AURKB.
- NPM1 is acted on by [catalysis, same reaction] MAPK1.
- NPM1 is acted on by [catalysis, shared input] SUMO1, SUMO2, SUMO3, UBE2I.
- NPM1 is acted on by [catalysis] PLK2.
- NPM1 is acted on by [expression control] E2F1, GTF2B, MYC, NRF1, SMARCA4, TAF1, TBP.
- NPM1 is functionally linked, without direction, to [same complex, same reaction, shared input] CENPS, CENPX, STAT3.
- NPM1 is functionally linked, without direction, to [same complex, shared input] AAAS, CENPC, CENPH, CENPI, CENPK, CENPL, CENPM, CENPN, CENPO, CENPP, CENPQ, CENPT, CENPU, CENPW, CUL1, FOXM1, FRS2, FRS3, GRB2, IRS1, ITGB3BP, KNL1, KPNB1, MIS18A, MIS18BP1, NDC1, NUP107, NUP133, NUP153, NUP155, NUP160, NUP188, NUP205, NUP210, NUP214, NUP35, NUP37, NUP42, NUP43, NUP50, NUP54, NUP58, NUP62, NUP85, NUP88, NUP93, NUP98, OIP5, PIK3CA, PIK3R1, PLCG1, POM121, POM121C, RAE1, RAN, RANBP2, RBX1, SEC13, SEH1L, SHC1, SKP1, TFAP2A, TPR, ZC3HC1.
- NPM1 is functionally linked, without direction, to [same complex] CENPA, H4C1, HJURP, NCL, NSUN2, PIK3CB, PIK3R2, RBBP4, RBBP7, RUVBL1.
- NPM1 is functionally linked, without direction, to [same reaction] ADAR, DNAJC3, DUS2, FAAP100, FAAP20, FAAP24, FANCA, FANCB, FANCC, FANCE, FANCF, FANCG, FANCL, FANCM, HSPA1B, HSPA8, IL10, IL22, MAPK3, NCK1, SPHK1, STAT1, TARBP2.
- NPM1 is functionally linked, without direction, to [shared input] RSF1, SMARCA5.